Participants:
- 3-methylbutan-1-ol [isoamylol]: CHEBI:15837; formula C5H12O, charge 0; SMILES CC(C)CCO
- acetyl-CoA [acetyl-CoA(4−)]: CHEBI:57288; formula C23H34N7O17P3S, charge -4; SMILES CC(=O)SCCNC(=O)CCNC(=O)[C@H](O)C(C)(C)COP(=O)([O-])OP(=O)([O-])OC[C@H]1O[C@@H](n2cnc3c(N)ncnc32)[C@H](O)[C@@H]1OP(=O)([O-])[O-]
- 3-methylbutyl acetate [isoamyl acetate]: CHEBI:31725; formula C7H14O2, charge 0; SMILES CC(=O)OCCC(C)C
- CoA [coenzyme A(4−)]: CHEBI:57287; formula C21H32N7O16P3S, charge -4; SMILES CC(C)(COP(=O)([O-])OP(=O)([O-])OC[C@H]1O[C@@H](n2cnc3c(N)ncnc32)[C@H](O)[C@@H]1OP(=O)([O-])[O-])[C@@H](O)C(=O)NCCC(=O)NCCS
Reaction SMILES (left to right): CC(C)CCO.CC(=O)SCCNC(=O)CCNC(=O)[C@H](O)C(C)(C)COP(=O)([O-])OP(=O)([O-])OC[C@H]1O[C@@H](N2C=NC3=C2N=CN=C3N)[C@H](O)[C@@H]1OP(=O)([O-])[O-]>>CC(=O)OCCC(C)C.CC(C)(COP(=O)([O-])OP(=O)([O-])OC[C@H]1O[C@@H](N2C=NC3=C2N=CN=C3N)[C@H](O)[C@@H]1OP(=O)([O-])[O-])[C@@H](O)C(=O)NCCC(=O)NCCS
Status: approved, chemically balanced.

Enzymes curated in Swiss-Prot (1 proteins, 1 organisms):
- Saccharomyces cerevisiae (strain ATCC 204508 / S288c) (Baker's yeast): ATF1, Alcohol O-acetyltransferase 1 (P40353; physiological direction left-to-right; experimental; PMID:7764365)

Literature: PMID:7764365

These participants make up RHEA:65236: 3-methylbutan-1-ol + acetyl-CoA = 3-methylbutyl acetate + CoA
Gene Ontology function: GO:0004026 alcohol O-acetyltransferase activity
Cross-references: MetaCyc RXN-19384
Specific form of: an aliphatic alcohol + acetyl-CoA = an acetyl ester + CoA (RHEA:17229)
